Enzyme class EC 2.7.5.-: Transferases > Transferring phosphorus-containing groups > Phosphotransferases with regeneration of donors, apparently catalyzing intramolecular transfers

Members:

- EC 2.7.5.1: Transferred entry: 5.4.2.2 (phosphoglucomutase (alpha-D-glucose-1,6-bisphosphate-dependent))
- EC 2.7.5.2: Transferred entry: 5.4.2.3 (phosphoacetylglucosamine mutase)
- EC 2.7.5.3: Transferred entry: 5.4.2.11 (phosphoglycerate mutase (2,3-diphosphoglycerate-dependent)) and 5.4.2.12 (phosphoglycerate mutase (2,3-diphosphoglycerate-independent))
- EC 2.7.5.4: Transferred entry: 5.4.2.4 (bisphosphoglycerate mutase)
- EC 2.7.5.5: Transferred entry: 5.4.2.5 (phosphoglucomutase (glucose-cofactor))
- EC 2.7.5.6: Transferred entry: 5.4.2.7 (phosphopentomutase)
- EC 2.7.5.7: Transferred entry: 5.4.2.8 (phosphomannomutase)
